nisin Z biosynthetic gene cluster from Lactococcus lactis (MIBiG BGC0000538)

Organism: Lactococcus lactis (NCBI taxon 1358)
Biosynthetic class: ribosomal, RiPP (RiPP type Lanthipeptide)
Locus: Z18947.1
Annotation: completeness unknown, quality questionable.

Compounds
- nisin Z

Genes, in cluster order
- nisin (CAA79467.1): NisZ protein. predicted role: biosynthetic, additional; domains TIGR03731, mature_a
- nisB (CAA79468.1): NisB protein. predicted role: biosynthetic; domains Lant_dehydr_N, Lanthipeptide_LanB_RRE, Lant_dehydr_C
- nisT (CAA79469.1): NisT protein. predicted role: transport
- nisC (CAA79470.1): NisC protein. predicted role: biosynthetic; domains LANC_like
- nisI (CAA79465.1): NisI protein
- nisP (CAA79466.1): NisP protein

References: PMID 1482192, PMID 7626780